protein fantom
KEGG ortholog K16550
Symbol: RPGRIP1L

## Diseases
- Meckel syndrome (H00261)
- Joubert syndrome and related disorders (H00530)
- COACH syndrome (H01001)

## Functional classification
- KEGG Orthology (KO) > Brite Hierarchies > Protein families: metabolism > Protein phosphatases and associated proteins
- KEGG Orthology (KO) > Brite Hierarchies > Protein families: signaling and cellular processes > Cilium and associated proteins
- Protein phosphatases and associated proteins > Protein serine/threonine phosphatases > Phosphoprotein phosphatases (PPPs) > Protein phosphatase-1 > PP1-interacting proteins (PIPs)
- Cilium and associated proteins > Primary cilia and associated proteins > MKS complex

## Genes in model organisms
- Homo sapiens (human): RPGRIP1L
- Mus musculus (house mouse): Rpgrip1l
- Caenorhabditis elegans (nematode): mks-5
- Rattus norvegicus (rat): Rpgrip1l
- Danio rerio (zebrafish): rpgrip1l, rpgrip1

## References
- Vierkotten J et al. Ftm is a novel basal body protein of cilia involved in Shh signalling. Development 134:2569-77 (2007) doi:10.1242/dev.003715
- Arts HH et al. Mutations in the gene encoding the basal body protein RPGRIP1L, a nephrocystin-4 interactor, cause Joubert syndrome. Nat Genet 39:882-8 (2007) doi:10.1038/ng2069
- Tokue S et al. Thromboxane A2-induced signal transduction is negatively regulated by KIAA1005 that directly interacts with thromboxane A2 receptor. Prostaglandins Other Lipid Mediat 89:8-15 (2009) doi:10.1016/j.prostaglandins.2009.02.001
